# gram-positive specific serine protease
KEGG ortholog K20673
Symbol: GRASS
EC: 3.4.21.-

Pathways
* Toll and Imd signaling pathway (map04624)

Functional classification
* KEGG Orthology (KO) > Brite Hierarchies > Protein families: metabolism > Peptidases and inhibitors
* Peptidases and inhibitors > Serine peptidases > Family S1: chymotrypsin family

Genes in model organisms
* Drosophila melanogaster (fruit fly): grass

References
* Ross J et al. Serine proteases and their homologs in the Drosophila melanogaster genome: an initial analysis of sequence conservation and phylogenetic relationships. Gene 304:117-31 (2003) doi:10.1016/S0378-1119(02)01187-3
